Kinetic measurements of one enzymatic reaction
Flaveria chloraefolia: flavonol 3-sulfotransferase (EC 2.8.2.25), P52836. Source: Novel flavonol 3-sulfotransferase. Purification, kinetic properties, and partial amino acid sequence (PMID 1309801).
  forward direction; tissue leaf; rate law Ordered Bi Bi; pH 6, 30 °C; concentration(Quercetin) 0 to 1e-06 M, concentration(3'-Phosphoadenylyl sulfate) 1e-06 M, Vmax/Km(Quercetin) 6.8 l g^-1 s^-1, concentration(unknown compound) 0 to 0.6 mg/ml, Vmax 1.36e-06 katal g^-1, Km(Quercetin) 2e-07 M
  forward direction; tissue leaf; rate law Ordered Bi Bi; pH 6, 30 °C; concentration(Quercetin) 1e-07 to 1e-06 M, Km(3'-Phosphoadenylyl sulfate) 1.8e-07 M, concentration(3'-Phosphoadenylyl sulfate) 8e-08 to 1e-06 M, Vmax 1.65e-06 katal g^-1, concentration(unknown compound) 0 to 0.6 mg/ml, Km(Quercetin) 2e-07 M
Flaveria chloraefolia: flavonol 3-sulfotransferase (EC 2.8.2.25), P52836. Source: Identification of amino acid residues critical for catalysis and cosubstrate binding in the flavonol 3-sulfotransferase (PMID 8530475).
  forward direction; rate law Michaelis-Menten; recombinant; pH 7.5, 25 °C; concentration(Quercetin) 1.6e-08 to 4e-07 M, specific enz. activity 2.76e-07 katal g^-1, kcat 1.43 s^-1, concentration(3'-Phosphoadenylyl sulfate) 1e-06 M, Km(Quercetin) 4.5e-07 M
  forward direction; rate law Michaelis-Menten; recombinant; pH 7.5, 25 °C; kcat 1.43 s^-1, kcat/Km(3'-Phosphoadenylyl sulfate) 6.5e+06 M^-1 s^-1, concentration(3'-Phosphoadenylyl sulfate) 1e-08 to 1e-06 M, Km(3'-Phosphoadenylyl sulfate) 2.2e-07 M, concentration(Quercetin) 2e-07 M
  forward direction
  forward direction; rate law Competitive product inhibition; recombinant; pH 7.5, 25 °C; Ki(Adenosine 3',5'-bisphosphate) 1e-07 M
Flaveria chloraefolia: flavonol 3-sulfotransferase (EC 2.8.2.25), P52836. Source: Mutational analysis of domain II of flavonol 3-sulfotransferase (PMID 9288931).
  forward direction; rate law Michaelis-Menten; recombinant; pH 7.5, 25 °C; Km(Quercetin) 4.5e-07 M, concentration(3'-Phosphoadenylyl sulfate) 1e-06 M, kcat 1.43 s^-1, specific enz. activity 2.76e-07 katal g^-1, concentration(Quercetin) 1.6e-08 to 1e-06 M
  forward direction; rate law Michaelis-Menten; recombinant; pH 7.5, 25 °C; Km(3'-Phosphoadenylyl sulfate) 2.2e-07 M, concentration(Quercetin) 2e-07 M, specific enz. activity 2.76e-07 katal g^-1, concentration(3'-Phosphoadenylyl sulfate) 1e-08 to 1e-06 M, kcat 1.43 s^-1
  forward direction
  forward direction; rate law Michaelis-Menten; recombinant; pH 7.5, 25 °C; Km(Quercetin) 2.3e-07 M, concentration(Quercetin) 1.6e-08 to 1e-06 M, kcat/Km(Quercetin) 2.31e+06 M^-1 s^-1, concentration(3'-Phosphoadenylyl sulfate) 1e-06 M, kcat 0.53 s^-1

Reaction: 3'-Phosphoadenylyl sulfate + Quercetin <-> Adenosine 3',5'-bisphosphate + Quercetin 3-sulfate (SABIO-RK)
Pathways: Flavone and flavonol biosynthesis
KEGG Reaction: R02159
MetaNetX Reaction: MNXR107337
Rhea Reaction: 13454
MetaCyc Reaction: FLAVONOL-3-SULFOTRANSFERASE-RXN